CHST3
Organism: Homo sapiens
Identifier: Q7LGC8
Protein name: Carbohydrate sulfotransferase 3

Regulation collected from pathway and interaction resources:
AR (Androgen receptor) regulates transcription of CHST3 [HTRIdb; PMID 20610535]
CREB3L1 (Cyclic AMP-responsive element-binding protein 3-like protein 1) represses transcription of CHST3 [ExTRI, NTNU.Curated; PMID 24716865]
Small molecules without a cited paper, each acts on CHST3: 148124, 5426 [CancerDrugsDB]

Intercellular roles and location: intracellular, transmembrane, transmembrane predicted